KRT71: pathway-derived functional interactions
Reactome functional interaction network. Organism: Homo sapiens.

KRT71 is functionally linked, without direction, to [same complex, shared input] KRT10, KRT12, KRT13, KRT14, KRT15, KRT16, KRT17, KRT18, KRT19, KRT20, KRT23, KRT24, KRT25, KRT26, KRT27, KRT28, KRT31, KRT32, KRT33A, KRT33B, KRT34, KRT35, KRT36, KRT37, KRT38, KRT39, KRT40, KRT9.